Reaction: H2O + Phenyl-beta-D-galactopyranoside <-> beta-D-Galactose + Phenol (SABIO-RK)
MetaNetX Reaction: MNXR134057

Escherichia coli: beta-galactosidase (EC 3.2.1.23).
  Phenyl-beta-D-galactopyranoside + H2O => Phenol + beta-D-Galactose; rate law Michaelis-Menten; pH 7.5, 25 °C; Km(Phenyl-beta-D-galactopyranoside) 0.156 ± 0.024 M, kcat/Km(Phenyl-beta-D-galactopyranoside) 265 M^-1 s^-1, kcat 38 s^-1
Escherichia coli: beta-galactosidase (EC 3.2.1.23), ebgA (P06864). Source: Catalysis by the large subunit of the second beta-galactosidase of Escherichia coli in the absence of the small subunit (PMID 7492325).
  H2O + Phenyl-beta-D-galactopyranoside => Phenol + beta-D-Galactose
  Phenyl-beta-D-galactopyranoside + H2O => beta-D-Galactose + Phenol
  H2O + Phenyl-beta-D-galactopyranoside => beta-D-Galactose + Phenol; rate law Michaelis-Menten; recombinant; pH 7.5, 25 °C; kcat/Km(Phenyl-beta-D-galactopyranoside) 41 M^-1 s^-1, kcat 0.41 s^-1, Km(Phenyl-beta-D-galactopyranoside) 0.0096 ± 1.1 M
Escherichia coli: beta-galactosidase (EC 3.2.1.23), ebgA (P06864), ebgC (P0AC73), ebgA (P06864). Source: The catalytic consequences of experimental evolution. Transition-state structure during catalysis by the evolved beta-galactosidases of Escherichia coli (ebg enzymes) changed by a single mutational event (PMID 2505746).
  H2O + Phenyl-beta-D-galactopyranoside => beta-D-Galactose + Phenol
  values for mutant epg_b, pH 7.5, 25.0 °C: Km(Phenyl-beta-D-galactopyranoside) 0.00171 M, kcat(Phenyl-beta-D-galactopyranoside) 9.3 s^-1
  values for mutant epg_a, pH 7.5, 25.0 °C: Km(Phenyl-beta-D-galactopyranoside) 0.0166 M, kcat(Phenyl-beta-D-galactopyranoside) 10.3 s^-1
Escherichia coli: beta-galactosidase (EC 3.2.1.23), ebgA (P06864), ebgC (P0AC73), ebgC (P0AC73). Source: The catalytic consequences of experimental evolution. Transition-state structure during catalysis by the evolved beta-galactosidases of Escherichia coli (ebg enzymes) changed by a single mutational event (PMID 2505746).
  Phenyl-beta-D-galactopyranoside + H2O => beta-D-Galactose + Phenol
  values for mutant epg_b, pH 7.5, 25.0 °C: Km(Phenyl-beta-D-galactopyranoside) 0.00171 M, kcat(Phenyl-beta-D-galactopyranoside) 9.3 s^-1
  values for mutant epg_a, pH 7.5, 25.0 °C: Km(Phenyl-beta-D-galactopyranoside) 0.0166 M, kcat(Phenyl-beta-D-galactopyranoside) 10.3 s^-1
Sulfolobus solfataricus: beta-galactosidase (EC 3.2.1.23), lacS (P22498). Source: Thermostable beta-galactosidase from the archaebacterium Sulfolobus solfataricus. Purification and properties (PMID 2105216).
  H2O + Phenyl-beta-D-galactopyranoside => Phenol + beta-D-Galactose; rate law Michaelis-Menten; pH 6.5, 30 °C; concentration(unknown compound) 0.005 mg/ml, kcat 2.767 s^-1, kcat/Km(Phenyl-beta-D-galactopyranoside) 1063 M^-1 s^-1, Km(Phenyl-beta-D-galactopyranoside) 0.0026 M